Pathway figure: Strategies for Delivery of Therapeutics into the Central Nervous System for Treatment of Lysosomal Storage Disorders
Paper: Strategies for Delivery of Therapeutics into the Central Nervous System for Treatment of Lysosomal Storage Disorders. Silvia Muro. Drug Deliv Transl Res. ;2(3):169-186. PMC3969788, F4
Possible Homo sapiens genes, matched automatically to the figure's text: ICAM1, RHO, EEA1, SRC, LAMP1

Caption: (a) The initial events elicited upon binding of ICAM-1-targeted carriers to endothelial cells include interaction between ICAM-1 and the sodium/proton exchanger protein NHE1 in lipid raft domains enriched in sphingomyelin. This leads to recruitment of acid sphingomyelinase to carrier binding sites, acidification of the immediate extracellular region by NHE1, and ceramide generation. Ceramide facilitates formation of engulfment structures and re-organization of the actin cytoskeleton into stress fibers, altogether leading to endocytosis of the drug carrier. (b) The signaling cascade governing this pathway is shown, including activation of protein kinase C (PKC), Src kinase, Rho and Rho-dependent kinase (ROCK). This cascade leads to formation of endocytic structures that pinch off the plasmalemma helped by dynamin. Subsequently, carriers are transported to early endosomes, where ICAM-1 separates from ICAM-1-targeted carriers. ICAM-1 recycles to the plasma membrane and carriers are transported to both lysosomes and the abluminal membrane (by transcytosis).
